Pathway figure: Determinants of Innate Immunity in Visceral Leishmaniasis and Their Implication in Vaccine Development
Paper: Determinants of Innate Immunity in Visceral Leishmaniasis and Their Implication in Vaccine Development. Greta Volpedo, et al. Front Immunol. 2021;12:748325. PMC8546207, F3
Possible Homo sapiens genes, matched automatically to the figure's text: LMLN, APOE, IL12A, IL12B, TNF, PTPN6, NFKB1, HIF1A, TLR1, TLR2, TLR3, TLR4, TLR5, TLR6, TLR7, TLR8, TLR9, TLR10, RSAD2, NELFCD, IL10, IL4, TGFB1, TGFB2, TGFB3, IL13, COL6A1, COL6A2, COL6A3, COL6A5, COL6A6, COL7A1, COL8A1, COL8A2, COL9A1, COL9A2, COL9A3, COL10A1, COL11A1, COL11A2, COL12A1, COL13A1, COL14A1, COL15A1, COL16A1, COL17A1, COL18A1, COL19A1, COL20A1, COL21A1, COL22A1, COL23A1, COL24A1, COL25A1, COL26A1, COL27A1, COL28A1, COL1A1, COL1A2, COL4A1, COL4A2, COL4A3, COL4A4, COL4A5, COL4A6, COL5A1, COL5A2, COL5A3

Caption: Macrophage immunity against Leishmania parasites. 1) Leishmania promastigotes are injected into the host via needle injection or sand fly injection. 2) Monocytes differentiate into macrophages at the infection site. 3) Macrophages are recruited by neutrophils and infected after neutrophils release Leishmania parasites, or as a consequence of phagocytosis of necrotic neutrophils. 4) Macrophages are the canonical host for Leishmania and can polarize towards M1 after TLR stimulation via Leishmania molecules such as LPG and GP63. 5) TLR signaling induces HIF-1α and subsequent upregulation of glycolysis and the pentose phosphate pathway (PPP). 6) TLR signaling also leads to NF-κB translocation to the nucleus and subsequent release of IL-12, TNF-α, and NO. SHP-1 upregulation by the parasite GP63 and LPS can interfere with this pathway. 7) On the other hand, stimuli such as IL-10, IL-4, and TGF-β can polarize macrophages towards an M2 anti-inflammatory phenotype, characterized by upregulation of fatty acid (FA) oxidation, oxidative phosphorylation and arginase production. 8) M2 macrophages produce IL-10 and TGF-β, which mediate collagen deposition and granuloma formation in VL. 9) Different factors such as Leishmania-derived lipids, immunomodulatory therapeutics and Th cells can induce and alter macrophage polarization. 10) The interplay between macrophages and Th1 cells via antigen presentation and cytokine release is involved in vaccine-induced immunity. Furthermore, metabolomic reprogramming could influence vaccine immunity, as shown in BCG vaccine, although this remains underexplored in Leishmania. PPP, pentose phosphate pathways; FA, fatty acid; NO, nitric oxide.
